Caption: Substrate recognition and catalytic mechanism of Pol II EC in water-integrated view.Proposed Pol II catalytic mechanism, including deprotonation of the RNA primer 3′-OH (A), SN2 attack and protonation of PPi (B), and PPi release (C). During the deprotonation step (A), the proton of 3′-OH of the RNA primer is transferred through a water chain (W0–W5–W9) that connects to the bulk solvent. In SN2 attack step (B), Water molecules W3 and W4 are positioned to function as proton donors. Pathway “1” represents the water-mediated protonation route involving W3/W4, whereas pathway “2” denotes the alternative His1085-mediated route. In the post-catalysis state (C), formation of the PPi (orange) product is coupled to TL unfolding (depicted by purple dashed lines). Electron transfer pathways are illustrated by blue arrows
Paper: Sub-2 Å Cryo-EM Structures of Transcribing RNA Polymerase II Reveal Critical Roles of Water Molecules in Catalysis. Qingrong Li, et al. Mol Cell. 2026 May 21;86(10). PMC7619134, F6
Pathway figure: Substrate recognition and catalytic mechanism of Pol II EC in water-integrated view
